# FMR1 mutation
KEGG variant 2332v1, Homo sapiens
Type: Loss of function
Gene: FMR1  fragile X messenger ribonucleoprotein 1

[Variations]
- mutations; OmimVar: 309550

[Networks]
- Cytoskeleton in neurons (nt06541)

[Diseases]
- Fragile X syndrome (H00465)
- Premature ovarian failure (H00627)
- Fragile X tremor/ataxia syndrome (H01731)

[References]
- Pfeiffer BE and Huber KM. The state of synapses in fragile X syndrome. Neuroscientist 15:549-67 (2009) doi:10.1177/1073858409333075
- Guo Y et al. Elevated levels of FMRP-target MAP1B impair human and mouse neuronal development and mouse social behaviors via autophagy pathway. Nat Commun 14:3801 (2023) doi:10.1038/s41467-023-39337-0
